Fatty acid biosynthesis in Cereibacter sphaeroides (strain ATCC 17023 / DSM 158 / JCM 6121 / CCUG 31486 / LMG 2827 / NBRC 12203 / NCIMB 8253 / ATH 2.4.1.) (Rhodobacter sphaeroides)

Class: Lipid metabolism

Member: Acyl carrier protein, gene acpP (RHOS4_10540), UniProt Q3J3L2
  Location: Cytoplasm
  Function: Carrier of the growing fatty acid chain in fatty acid biosynthesis.
  Evidence for the pathway: by sequence model
Member: Beta-ketoacyl-[acyl-carrier-protein] synthase III, gene fabH (RHOS4_12010), UniProt Q3J365, EC 2.3.1.180
  malonyl-[ACP] + acetyl-CoA + H(+) = 3-oxobutanoyl-[ACP] + CO2 + CoA [RHEA:12080]
  Location: Cytoplasm
  Evidence for the pathway: by sequence model
